Reaction class: N1a-N1b:*-C1a:C8y-C8y
KEGG reaction class RC00335 (atom-type changes at the reaction centre, the different atoms and the matched atoms)

Substrate-product pairs:
- m7G(5')pppAm-mRNA / m7G(5')pppm6Am-mRNA
- 8-Amino-8-demethylriboflavin / 8-Demethyl-8-(methylamino)riboflavin
- tRNA guanine / tRNA containing N2-methylguanine
- DNA adenine / DNA 6-methylaminopurine
- N-Acetyl-N6,N6,O-tridemethylpuromycin-5'-phosphate / N-Acetyl-N6,O-didemethylpuromycin-5'-phosphate
- rRNA containing N6-methyladenine / Adenine in rRNA
- Anthranilate / N-Methylanthranilate
- Adenine in mRNA / N6-Methyladenine in mRNA
- tRNA containing N6-methyladenine / tRNA adenine
- DNA cytosine / DNA N4-methylcytosine

Reactions:
- S-Adenosyl-L-methionine + m7G(5')pppAm-mRNA <=> S-Adenosyl-L-homocysteine + m7G(5')pppm6Am-mRNA (R03788)
- S-Adenosyl-L-methionine + 8-Amino-8-demethylriboflavin <=> S-Adenosyl-L-homocysteine + 8-Demethyl-8-(methylamino)riboflavin (R11779)
- S-Adenosyl-L-methionine + tRNA guanine <=> S-Adenosyl-L-homocysteine + tRNA containing N2-methylguanine (R00598)
- DNA 6-methylaminopurine + 2-Oxoglutarate + Oxygen <=> DNA adenine + Formaldehyde + Succinate + CO2 (R11345)
- N-Acetyl-N6,N6,O-tridemethylpuromycin-5'-phosphate + S-Adenosyl-L-methionine <=> N-Acetyl-N6,O-didemethylpuromycin-5'-phosphate + S-Adenosyl-L-homocysteine (R05673)
- S-Adenosyl-L-methionine + Adenine in rRNA <=> S-Adenosyl-L-homocysteine + rRNA containing N6-methyladenine (R07232)
- S-Adenosyl-L-methionine + Anthranilate <=> S-Adenosyl-L-homocysteine + N-Methylanthranilate (R00984)
- S-Adenosyl-L-methionine + Adenine in mRNA <=> S-Adenosyl-L-homocysteine + N6-Methyladenine in mRNA (R12011)
- S-Adenosyl-L-methionine + tRNA adenine <=> S-Adenosyl-L-homocysteine + tRNA containing N6-methyladenine (R00599)
- S-Adenosyl-L-methionine + DNA cytosine <=> S-Adenosyl-L-homocysteine + DNA N4-methylcytosine (R03003)
- S-Adenosyl-L-methionine + DNA adenine <=> S-Adenosyl-L-homocysteine + DNA 6-methylaminopurine (R02961)

Pathways:
- Biosynthesis of various alkaloids (rn00996)
- Biosynthesis of various antibiotics (rn00998)
- Metabolic pathways (rn01100)
- Biosynthesis of secondary metabolites (rn01110)

Orthologs:
- mRNA m6A methyltransferase catalytic subunit [EC:2.1.1.348] (K05925)
- 23S rRNA (adenine1618-N6)-methyltransferase [EC:2.1.1.181] (K06970)
- N-methyl-transferase [EC:2.1.1.-] (K12633)
- anthranilate N-methyltransferase [EC:2.1.1.111] (K12643)
- 8-amino-8-demethylriboflavin N,N-dimethyltransferase [EC:2.1.1.343] (K22269)
